EC 1.1.1.1: alcohol dehydrogenase (BRENDA) (part 38 of 39)

Application (continued):
- synthesis (recombinant enzyme activity can be improved by coexpression of archaeal chaperones (i.e., gamma-prefoldin and thermosome). Ricinoleic acid biotransformation activity of recombinant Escherichia coli expressing Micrococcus luteus alcohol dehydrogenase and the Pseudomonas putida KT2440 Baeyer-Villiger monooxygenase improves significantly with coexpression of gamma-prefoldin or recombinant themosome originating from the deep-sea hyperthermophile archaea Methanocaldococcus jannaschii. The degree of enhanced activity is dependent on the expression levels of the chaperones); Micrococcus luteus [Baek 2015]
- synthesis (semi-preparative biocatalysis at 60°C using the stabilized mutant C257L, employing butyraldehyde for in situ cofactor regeneration with only catalytic amounts of NAD+, yields up to 23% conversion of omega-hydroxy lauric acid methyl ester to omega-oxo lauric acid methyl ester after 30 min); Geobacillus stearothermophilus [Kirmair 2015]
- synthesis (simplified production scheme for isobutanol based on a cell-free immobilized enzyme system. Immobilized enzymes keto-acid decarboxylase (KdcA) and alcohol dehydrogenase (ADH) plus formate dehydrogenase (FDH) for NADH recycle in solution produce isobutanol titers 8 to 20 times higher than the highest reported titers with Saccharomyces cerevisiae on a mol/mol basis. Conversion rates and low protein leaching are achieved by covalent immobilization on methacrylate resin. The enzyme system without in situ removal of isobutanol achieves a 55% conversion of ketoisovaleric acid to isobutanol at a concentration of 0.135 mol isobutanol produced for each mol ketoisovaleric acid consumed); Saccharomyces cerevisiae [Grimaldi 2016]
- synthesis (synthesis of the cinnamyl alcohol by means of enzymatic reduction of cinnamaldehyde using alcohol both as an isolated enzyme, and in recombinant Escherichia coli whole cells in an efficient and sustainable one-phase system. The reduction of cinnamaldehyde (0.5 g/l, 3.8 mmol/l) by the isolated enzyme occurrs in 3 h at 50°C with 97% conversion, and yields high purity cinnamyl alcohol (98%) with a yield of 88% and a productivity of 50 g/g enzyme. The reduction of 12.5 g/l (94 mmol/l) cinnamaldehyde by whole cells in 6 h, at 37°C and no requirement of external cofactor occurrs with 97% conversion, 82% yield of 98% pure alcohol and a productivity of 34 mg/g wet cell weight); Geobacillus stearothermophilus [Pennacchio 2013b]
- synthesis (synthetic pathway for n-butanol production from acetyl coenzyme at 70°C, using beta-ketothiolase Thl, 3-hydroxybutyryl-CoA dehydrogenase Hbd, and 3-hydroxybutyryl-CoA dehydratase Crt from Caldanaerobacter subterraneus subsp. tengcongensis, trans-2-enoyl-CoA reductase Ter from Spirochaeta thermophila and bifunctional aldehyde dehydrogenase AdhE and and butanol dehydrogenase in vitro. n-Butanol is produced at 70°C, but with different amounts of ethanol as a coproduct, because of the broad substrate specificities of AdhE, Bad, and Bdh. A reaction kinetics model, validated via comparison to in vitro experiments, is used to determine relative enzyme ratios needed to maximize n-butanol production. By using large relative amounts of Thl and Hbd and small amounts of Bad and Bdh, >70% conversion to n-butanol is observed in vitro, but with a 60% decrease in the predicted pathway flux); Thermoanaerobacter sp. [Loder 2015]
- synthesis (the alcohol dehydrogenase from Pyrococcus furiosus is a very robust enzyme in some organic solvents. From a synthetic point of view, this property is particularly important and useful for the reduction of ketones with a low solubility in aqueous buffers); Pyrococcus furiosus [Zhu 2006]
- synthesis (the photochemical and enzymatic synthesis of methanol from formaldehyde with alcohol dehydrogenase and NAD+ photoreduction by the visible-light photosensitization of zinc tetraphenylporphyrin tetrasulfonate in the presence of methylviologen, diaphorase, and triethanolamine is developed); Saccharomyces cerevisiae [Amao 2007]
- synthesis (under optimized conditions, the enzyme produces 600 mg all-trans-retinol per l after 3 h, with a conversion yield of 27.3% (w/w) and a productivity of 200 mg per l and h); Kangiella koreensis [Hong 2015]
- synthesis (yeast alcohol dehydrogenase with its cofactor NAD+ can be stably encapsulated in liposomes composed of 1-palmitoyl-2-oleoyl-sn-glycero-3-phosphocholine. The liposomes are 100 nm in mean diameter, the liposomal ADH and NAD+ concentrations are 2.3 mg/ml and 3.9 mM, respectively. Free ADH is increasingly deactivated during its incubation at 45°C for 2 h with decrease of the enzyme concentration from 3.3 to 0.01 mg/ml because of the dissociation of tetrameric ADH into its subunits. Both liposomal enzyme systems, in presence and absence of NAD+, show stabilities at both 45 and 50°C much higher than those of the free enzyme systems, implying that the liposome membranes stabilize the enzyme tertiary and quaternary structures. The enzyme activity of the liposomes in presence of NAD+ show a stability higher than that in absence of NAD+ with a more remarkable effect of NAD+ at 50°C than at 45°C); Saccharomyces cerevisiae [Yoshimoto 2008]

Names used:
- see also EC 1.2.1.10; Chlamydomonas reinhardtii, Escherichia coli [Van Lis 2017, Pony 2020]
- (R)-specific alcohol dehydrogenase; [Candida] maris [Kawano 2011]
- Aadh1; Blastobotrys adeninivorans [Kasprzak 2016]
- acetaldehyde-alcohol dehydrogenase; Citrobacter sp. S-77, Escherichia coli [Tsuji 2016b, Pony 2020]
- ADH; Saccharolobus solfataricus, Equus caballus, Acetobacter pasteurianus, Homo sapiens, Mus musculus, Thermomicrobium roseum, Geobacillus stearothermophilus, Aeropyrum pernix, Pseudomonas aeruginosa, Sulfolobus sp., Saccharomyces cerevisiae, Thermus sp., Thermoanaerobacter brockii, Anastrepha fraterculus, Anastrepha obliqua, Euglena gracilis, Thermoplasma acidophilum, Bombyx mori, Glycine max, Micrococcus luteus, Sphingomonas sp. A1, Rhodococcus ruber, Synechocystis sp. PCC 6803, Arabidopsis thaliana, Acetobacter aceti, Gluconacetobacter diazotrophicus, Komagataeibacter medellinensis, Aminobacter aminovorans, Acetobacter senegalensis, Komagataeibacter xylinus [Esposito 2003a, LeBrun 2004, Chinnawirotpisan 2003, Stroemberg 2002, Fontaine 2002, Yoon 2002, Martras 2004b, Shim 2003, Guy 2003a, Levin 2004, Sica 1994, Raia 1996, Giordano 1999, Trincone 1990, Esposito 2003b, Cannio 1999, Cannio 1996, Fiorentino 2003, Esposito 2002, Raia 2001, Casadio 2002, Jelski 2008c, Zhao 2009, Hoellrigl 2008, Markossian 2008]
- ADH; further papers [Staab 2008, Bergman 2008, Miyawaki 2008, Barzegar 2009, Jelski 2009, Pennacchio 2009, Carvalho 2009, Devi 2009, Palma-Gutierrez 2008, Marino-Marmolejo 2009, Orywal 2011, Wang 2011, Komatsu 2011, Baek 2015, Grimaldi 2016, Kondo 2012, Beer 2018, Enugala 2020, Huang 2018, Haghighi 2020, Kamenskikh 2018, Plapp 2021, Dumont 2018, Shah 2018]
- ADH 1; Mus musculus [Haseba 2008]
- ADH class III; Scyliorhinus canicula [Cederlund 2011]
- ADH I; Saccharomyces cerevisiae [De Bolle 1997]
- ADH II; Zymomonas mobilis [Kalnenieks 2005]
- ADH-10; Saccharolobus solfataricus [Friest 2010]
- ADH-A; Rhodococcus ruber [Borzecka 2013, Enugala 2020]
- ADH-I; Parageobacillus thermoglucosidasius [Jeon 2008]
- ADH1; Pseudomonas putida, Neurospora crassa, Saccharomyces pastorianus, Homo sapiens, Kluyveromyces marxianus, Saccharomyces cerevisiae, Candida albicans, Arabidopsis thaliana, Geobacillus thermodenitrificans [Tasaki 2006, Park 2007, Pal 2009, Ostberg 2013, Liang 2014, Laadan 2014, Kwak 2014, Kamenskikh 2018, Dumont 2018, Liu 2009]
- ADH1 (isozyme); Saccharomyces cerevisiae [Pal 2009]
- ADH1B; Homo sapiens [Chi 2016]
- ADH1C (isozyme); Homo sapiens [Kollock 2008]
- ADH1C*1; Homo sapiens [Plapp 2003]
- ADH1C*2; Homo sapiens [Plapp 2003]
- Adh1p; Saccharomyces cerevisiae [Reverter-Branchat 2007]
- ADH2; Mus musculus, Entamoeba histolytica, Saccharolobus solfataricus, Saccharomyces cerevisiae, Glycine max, Haloferax volcanii, Kluyveromyces marxianus [Stroemberg 2004, Espinosa 2004, Avila 2002, Chong 2007, Maestre 2008, Komatsu 2011, Alsafadi 2014, Liang 2014]
- ADH2 (isozyme); Saccharomyces cerevisiae, Homo sapiens [Pal 2009, Kollock 2008]
- ADH3; Mus musculus, Neurospora crassa, Kluyveromyces marxianus, Zymomonas mobilis [Haseba 2006, Park 2007, Lertwattanasakul 2007, Staab 2008, Liang 2014, Xiao 2016]
- ADH3 (isozyme); Homo sapiens [Kollock 2008]
- ADH4; Homo sapiens, Schizosaccharomyces pombe, Kluyveromyces marxianus [Chou 2002, Crichton 2007, Lertwattanasakul 2007, Liang 2014]
- ADH4 (isozyme); Homo sapiens [Kollock 2008]
- ADH5; Rattus norvegicus [Ostberg 2013]
- ADH6Hp; Rhodococcus ruber [Giersberg 2012]
- ADH8; Pelophylax perezi [Rosell 2003]
- AdhA; Picrophilus torridus, Corynebacterium glutamicum, Lactococcus lactis subsp. lactis [Hess 2008, Blombach 2011, Oh 2014]
- AdhB; Zymomonas mobilis subsp. mobilis, Streptococcus thermophilus [Kannuchamy 2016, Akyol 2015]
- AdhB (bifunctional secondary ADH/Acetyl-CoA thioesterase); Thermoanaerobacter pseudethanolicus [Chung 2015]
- AdhC; Pyrococcus furiosus [Kube 2006]
- AdhD; Pyrococcus furiosus [Machielsen 2006, Campbell 2013, Abdallah 2018, Campbell 2010, Solanki 2017, Zhu 2006]
- AdhE; Acetivibrio thermocellus, Thermoanaerobacterium saccharolyticum, Citrobacter sp. S-77, Chlamydomonas reinhardtii, Escherichia coli [Lo 2015, Brown 2011, Chung 2014, Tsuji 2016b, Van Lis 2017, Pony 2020]
- AdhE (bifunctional alcohol and aldehyde dehydrogenase gene); Acetivibrio thermocellus, Thermoanaerobacterium saccharolyticum [Lo 2015]
- AdhE (bifunctional enzyme, catalyzes reactions of EC 1.1.1.1 and EC 1.2.1.10); Thermoanaerobacter sp. [Loder 2015]
- AdhE (bifunctional enzyme, containing both aldehyde dehydrogenase and alcohol dehydrogenase activities); Thermoanaerobacter sp. X514, Thermoanaerobacter ethanolicus, Polytomella sp. Pringsheim 198.80 [Keller 2017, Atteia 2003]
- AdhE (bifunctional secondary ADH/aldehyde hydrogenase); Thermoanaerobacter pseudethanolicus [Chung 2015]
- AdhE (the purified AdhE exhibits high enzymatic activity attributed to aldehyde dehydrogenase and low alcohol dehydrogenase activity); Thermoanaerobacter ethanolicus [Peng 2008]
- ADHES77; Citrobacter sp. S-77 [Tsuji 2016b]

References:
[Esposito 2003a] Esposito, L.; Bruno, I.; Sica, F.; Raia, C.A.; Giordano, A.; Rossi, M.; Mazzarella, L.; Zagari, A. Crystal structure of a ternary complex of the alcohol dehydrogenase from Sulfolobus solfataricus (2003), Biochemistry, 42, 14397-14407.
[Stroemberg 2004] Stroemberg, P.; Svensson, S.; Berst, K.B.; Plapp, B.V.; Höög, J.O. Enzymatic mechanism of low-activity mouse alcohol dehydrogenase 2 (2004), Biochemistry, 43, 1323-1328.
[LeBrun 2004] LeBrun, L.A.; Park, D.H.; Ramaswamy, S.; Plapp, B.V. Participation of histidine-51 in catalysis by horse liver alcohol dehydrogenase (2004), Biochemistry, 43, 3014-3026.
[Chinnawirotpisan 2003] Chinnawirotpisan, P.; Matsushita, K.; Toyama, H.; Adachi, O.; Limtong, S.; Theeragool, G. Purification and characterization of two NAD-dependent alcohol dehydrogenases (ADHs) induced in the quinoprotein ADH-deficient mutant of Acetobacter pasteurianus SKU1108 (2003), Biosci. Biotechnol. Biochem., 67, 958-965.
[Stroemberg 2002] Stroemberg, P.; Svensson, S.; Hedberg, J.J.; Nordling, E.; Hoog, J.O. Identification and characterisation of two allelic forms of human alcohol dehydrogenase 2 (2002), Cell. Mol. Life Sci., 59, 552-559.
[Plapp 2003] Plapp, B.V.; Berst, K.B. Specificity of human alcohol dehydrogenase 1C*2 (gamma2gamma2) for steroids and simulation of the uncompetitive inhibition of ethanol metabolism (2003), Chem. Biol. Interact., 143-144, 183-193.
[Fontaine 2002] Fontaine, F.R.; Dunlop, R.A.; Petersen, D.R.; Burcham, P.C. Oxidative bioactivation of crotyl alcohol to the toxic endogenous aldehyde crotonaldehyde: association of protein carbonylation with toxicity in mouse hepatocytes (2002), Chem. Res. Toxicol., 15, 1051-1058.
[Yoon 2002] Yoon, S.Y.; Noh, H.S.; Kim, E.H.; Kong, K.H. The highly stable alcohol dehydrogenase of Thermomicrobium roseum: purification and molecular characterization (2002), Comp. Biochem. Physiol. B, 132, 415-422.
[Martras 2004b] Martras, S.; Alvarez, R.; Martinez, S.E.; Torres, D.; Gallego, O.; Duester, G.; Farres, J.; de Lera, A.R.; Pares, X. The specificity of alcohol dehydrogenase with cis-retinoids. Activity with 11-cis-retinol and localization in retina (2004), Eur. J. Biochem., 271, 1660-1670.
[Espinosa 2004] Espinosa, A.; Clark, D.; Stanley, S.L., Jr. Entamoeba histolytica alcohol dehydrogenase 2 (EhADH2) as a target for anti-amoebic agents (2004), J. Antimicrob. Chemother., 54, 56-59.
[Chou 2002] Chou, C.F.; Lai, C.L.; Chang, Y.C.; Duester, G.; Yin, S.J. Kinetic mechanism of human class IV alcohol dehydrogenase functioning as retinol dehydrogenase (2002), J. Biol. Chem., 277, 25209-25216.
[Rosell 2003] Rosell, A.; Valencia, E.; Ochoa, W.F.; Fita, I.; Pares, X.; Farres, J. Complete reversal of coenzyme specificity by concerted mutation of three consecutive residues in alcohol dehydrogenase (2003), J. Biol. Chem., 278, 40573-40580.
[Shim 2003] Shim, E.J.; Jeon, S.H.; Kong, K.H. Overexpression, purification, and biochemical characterization of the thermostable NAD-dependent alcohol dehydrogenase from Bacillus stearothermophilus (2003), J. Microbiol. Biotechnol., 13, 738-744.
[Guy 2003a] Guy, J.E.; Isupov, M.N.; Littlechild, J.A. The structure of an alcohol dehydrogenase from the hyperthermophilic archaeon Aeropyrum pernix (2003), J. Mol. Biol., 331, 1041-1051.
[Avila 2002] Avila, E.E.; Martinez-Alcaraz, E.R.; Barbosa-Sabanero, G.; Rivera-Baron, E.I.; Arias-Negrete, S.; Zazueta-Sandoval, R. Subcellular localization of the NAD+-dependent alcohol dehydrogenase in Entamoeba histolytica trophozoites (2002), J. Parasitol., 88, 217-222.
[Levin 2004] Levin, I.; Meiri, G.; Peretz, M.; Burstein, Y.; Frolow, F. The ternary complex of Pseudomonas aeruginosa alcohol dehydrogenase with NADH and ethylene glycol (2004), Protein Sci., 13, 1547-1556.
[Machielsen 2006] Machielsen, R.; Uria, A.R.; Kengen, S.W.; van der Oost, J. Production and characterization of a thermostable alcohol dehydrogenase that belongs to the aldo-keto reductase uperfamily (2006), Appl. Environ. Microbiol., 72, 233-238.
[Kalnenieks 2005] Kalnenieks, U.; Galinina, N.; Toma, M.M. Physiological regulation of the properties of alcohol dehydrogenase II (ADH II) of Zymomonas mobilis: NADH renders ADH II resistant to cyanide and aeration (2005), Arch. Microbiol., 183, 450-455.
[Haseba 2006] Haseba, T.; Duester, G.; Shimizu, A.; Yamamoto, I.; Kameyama, K.; Ohno, Y. In vivo contribution of class III alcohol dehydrogenase (ADH3) to alcohol metabolism through activation by cytoplasmic solution hydrophobicity (2006), Biochim. Biophys. Acta, 1762, 276-283.
[Sica 1994] Sica, F.; Demasi, D.; Mazzarella, D.L.; Zagari, A.; Capasso, S.; Pearl, L.H.; D'Auria, S.; Raia, C.A.; Rossi, M. Elimination of twinning in crystals of Sulfolobus sofataricus alcohol dehydrogenase holo-enzyme by growth in agarose gels (1994), Acta Crystallogr. Sect. D, 50, 508-511.
[Raia 1996] Raia, C.A.; Caruso, C.; Marino, M.; Vespa, N.; Rossi, M. Activation of Sulfolobus solfataricus alcohol dehydrogenase by modification of cysteine residue 38 with iodoacetic acid (1996), Biochemistry, 35, 638-647.
[Giordano 1999] Giordano, A.; Cannio, R.; La Cara, F.; Bartolucci, S.; Rossi, M.; Raia, C.A. Asn249Tyr substitution at the coenzyme binding domain activates Sulfolobus solfataricus alcohol dehydrogenase and increases its thermal stability. (1999), Biochemistry, 38, 3043-3054.
[Trincone 1990] Trincone, A.; Lama, L.; Rella, R.; D'Auria, S.; Raia, C.A.; Nicolaus, B. Determination of hydride transfer stereospecificity of NADH-dependent alcohol-aldehyde/ketone oxidoreductase from Sulfolobus solfataricus (1990), Biochim. Biophys. Acta, 1041, 94-96.
[Tasaki 2006] Tasaki, Y.; Yoshikawa, H.; Tamura, H. Isolation and characterization of an alcohol dehydrogenase gene from the octylphenol polyethoxylate degrader Pseudomonas putida S-5 (2006), Biosci. Biotechnol. Biochem., 70, 1855-1863.
[Esposito 2003b] Esposito, L.; Bruno, I.; Sica, F.; Raia, C.A.; Giordano, A.; Rossi, M.; Mazzarella, L.; Zagari, A. Structural study of a single-point mutant of Sulfolobus solfataricus alcohol dehydrogenase with enhanced activity. (2003), FEBS Lett., 539, 14-18.
[Cannio 1999] Cannio, R.; Fiorentino, G.; Rossi, M.; Bartolucci, S. The alcohol dehydrogenase gene: distribution among Sulfolobales and regulation in Sulfolobus solfataricus (1999), FEMS Microbiol. Lett., 170, 31-39.
[Cannio 1996] Cannio, R.; Fiorentino, G.; Carpinelli, P.; Rossi, M.; Bartolucci, S. Cloning and overexpression in Escherichia coli of the genes encoding NAD-dependent alcohol dehydrogenase from two Sulfolobus species (1996), J. Bacteriol., 178, 301-305.
[Fiorentino 2003] Fiorentino, G.; Cannio, R.; Rossi, M.; Bartolucci, S. Transcriptional regulation of the gene encoding an alcohol dehydrogenase in the archaeon Sulfolobus solfataricus involves multiple factors and control elements (2003), J. Bacteriol., 185, 3926-3934.
[Esposito 2002] Esposito, L.; Sica, F.; Raia, C.A.; Giordano, A.; Rossi, M.; Mazzarella, L.; Zagari, A. Crystal structure of the alcohol dehydrogenase from the hyperthermophilic archaeon Sulfolobus solfataricus at 1.85 A resolution (2002), J. Mol. Biol., 318, 463-477.
[Chong 2007] Chong, P.K.; Burja, A.M.; Radianingtyas, H.; Fazeli, A.; Wright, P.C. Proteome and transcriptional analysis of ethanol-grown Sulfolobus solfataricus P2 reveals ADH2, a potential alcohol dehydrogenase (2007), J. Proteome Res., 6, 3985-3994.
[Raia 2001] Raia, C.A.; Giordano, A.; Rossi, M. Alcohol dehydrogenase from Sulfolobus solfataricus (2001), Methods Enzymol., 331, 176-195.
[Casadio 2002] Casadio, R.; Martelli, P.L.; Giordano, A.; Rossi, M.; Raia, C.A. A low-resolution 3D model of the tetrameric alcohol dehydrogenase from Sulfolobus solfataricus (2002), Protein Eng., 15, 215-223.
[Maestre 2008] Maestre, O.; Garcia-Martinez, T.; Peinado, R.A.; Mauricio, J.C. Effects of ADH2 overexpression in Saccharomyces bayanus during alcoholic fermentation (2008), Appl. Environ. Microbiol., 74, 702-707.
[Park 2007] Park, Y.C.; San, K.Y.; Bennett, G.N. Characterization of alcohol dehydrogenase 1 and 3 from Neurospora crassa FGSC2489 (2007), Appl. Microbiol. Biotechnol., 76, 349-356.
[Hess 2008] Hess, M.; Antranikian, G. Archaeal alcohol dehydrogenase active at increased temperatures and in the presence of organic solvents (2008), Appl. Microbiol. Biotechnol., 77, 1003-1013.
[Crichton 2007] Crichton, P.G.; Affourtit, C.; Moore, A.L. Identification of a mitochondrial alcohol dehydrogenase in Schizosaccharomyces pombe: new insights into energy metabolism (2007), Biochem. J., 401, 459-464.
[Lertwattanasakul 2007] Lertwattanasakul, N.; Sootsuwan, K.; Limtong, S.; Thanonkeo, P.; Yamada, M. Comparison of the gene expression patterns of alcohol dehydrogenase isozymes in the thermotolerant yeast Kluyveromyces marxianus and their physiological functions (2007), Biosci. Biotechnol. Biochem., 71, 1170-1182.
[Yoshimoto 2008] Yoshimoto, M.; Sato, M.; Yoshimoto, N.; Nakao, K. Liposomal encapsulation of yeast alcohol dehydrogenase with cofactor for stabilization of the enzyme structure and activity (2008), Biotechnol. Prog., 24, 576-582.
[Amao 2007] Amao, Y.; Watanabe, T. Photochemical and enzymatic synthesis of methanol from formaldehyde with alcohol dehydrogenase from Saccharomyces cerevisiae and water-soluble zinc porphyrin (2007), J. Mol. Catal. B, 44, 27-31.
[Reverter-Branchat 2007] Reverter-Branchat, G.; Cabiscol, E.; Tamarit, J.; Sorolla, M.A.; Angeles de la Torre, M.; Ros, J. Chronological and replicative life-span extension in Saccharomyces cerevisiae by increased dosage of alcohol dehydrogenase 1 (2007), Microbiology, 153, 3667-3676.
[Jelski 2008c] Jelski, W.; Szmitkowski, M. Alcohol dehydrogenase (ADH) and aldehyde dehydrogenase (ALDH) in the cancer diseases (2008), Clin. Chim. Acta, 395, 1-5.
[Peng 2008] Peng, H.; Wu, G.; Shao, W. The aldehyde/alcohol dehydrogenase (AdhE) in relation to the ethanol formation in Thermoanaerobacter ethanolicus JW200 (2008), Anaerobe, 14, 125-127.
[Zhao 2009] Zhao, Q.; Hou, Y.; Gong, G.H.; Yu, M.A.; Jiang, L.; Liao, F. Characterization of alcohol dehydrogenase from permeabilized brewers yeast cells immobilized on the derived attapulgite nanofibers (2009), Appl. Biochem. Biotechnol., 160, 2287-2299.
[Hoellrigl 2008] Hoellrigl, V.; Hollmann, F.; Kleeb, A.C.; Buehler, K.; Schmid, A. TADH, the thermostable alcohol dehydrogenase from Thermus sp. ATN1: a versatile new biocatalyst for organic synthesis (2008), Appl. Microbiol. Biotechnol., 81, 263-273.
[Markossian 2008] Markossian, K.A.; Golub, N.V.; Khanova, H.A.; Levitsky, D.I.; Poliansky, N.B.; Muranov, K.O.; Kurganov, B.I. Mechanism of thermal aggregation of yeast alcohol dehydrogenase I: role of intramolecular chaperone (2008), Biochim. Biophys. Acta, 1784, 1286-1293.
[Staab 2008] Staab, C.A.; Hellgren, M.; Hoeoeg, J.O. Medium- and short-chain dehydrogenase/reductase gene and protein families: Dual functions of alcohol dehydrogenase 3: implications with focus on formaldehyde dehydrogenase and S-nitrosoglutathione reductase activities (2008), Cell. Mol. Life Sci., 65, 3950-3960.
[Bergman 2008] Bergman, T.; Zhang, K.; Palmberg, C.; Joernvall, H.; Auld, D.S. Zinc binding to peptide analogs of the structural zinc site in alcohol dehydrogenase: implications for an entatic state (2008), Cell. Mol. Life Sci., 65, 4019-4027.
[Pal 2009] Pal, S.; Park, D.H.; Plapp, B.V. Activity of yeast alcohol dehydrogenases on benzyl alcohols and benzaldehydes: characterization of ADH1 from Saccharomyces carlsbergensis and transition state analysis (2009), Chem. Biol. Interact., 178, 16-23.
[Miyawaki 2008] Miyawaki, O.; Ma, G.; Horie, T.; Hibi, A.; Ishikawa, T.; Kimura, S. Thermodynamic, kinetic, and operational stabilities of yeast alcohol dehydrogenase in sugar and compatible osmolyte solutions (2008), Enzyme Microb. Technol., 43, 495-499.
[Barzegar 2009] Barzegar, A.; Moosavi-Movahedi, A.; Pedersen, J.; Miroliaei, M. Comparative thermostability of mesophilic and thermophilic alcohol dehydrogenases: Stability-determining roles of proline residues and loop conformations (2009), Enzyme Microb. Technol., 45, 73-79.
[Jelski 2009] Jelski, W.; Orywal, K.; Panek, B.; Gacko, M.; Mroczko, B.; Szmitkowski, M. The activity of class I, II, III and IV of alcohol dehydrogenase (ADH) isoenzymes and aldehyde dehydrogenase (ALDH) in the wall of abdominal aortic aneurysms (2009), Exp. Mol. Pathol., 87, 59-62.
[Pennacchio 2009] Pennacchio, A.; Esposito, L.; Zagari, A.; Rossi, M.; Raia, C.A. Role of Tryptophan 95 in substrate specificity and structural stability of Sulfolobus solfataricus alcohol dehydrogenase (2009), Extremophiles, 13, 751-761.
[Carvalho 2009] Carvalho, E.; Solferini, V.; Matioli, S. Alcohol dehydrogenase activities and ethanol tolerance in Anastrepha (Diptera, Tephritidae) fruit-fly species and their hybrids (2009), Genet. Mol. Biol., 32, 177-185.
[Devi 2009] Devi, P.G.; Chakraborty, P.K.; Dasgupta, D. Inhibition of a Zn(II)-containing enzyme, alcohol dehydrogenase, by anticancer antibiotics, mithramycin and chromomycin A3 (2009), J. Biol. Inorg. Chem., 14, 347-359.
[Jeon 2008] Jeon, Y.J.; Fong, J.C.; Riyanti, E.I.; Neilan, B.A.; Rogers, P.L.; Svenson, C.J. Heterologous expression of the alcohol dehydrogenase (adhI) gene from Geobacillus thermoglucosidasius strain M10EXG (2008), J. Biotechnol., 135, 127-133.
[Palma-Gutierrez 2008] Palma-Gutierrez, H.; Rodriguez-Zavala, J.; Jasso-Chavez, R.; Moreno-Sanchez, R.; Saavedra, E. Gene cloning and biochemical characterization of an alcohol dehydrogenase from Euglena gracilis (2008), J. Eukaryot. Microbiol., 55, 554-561.
[Haseba 2008] Haseba, T.; Sugimoto, J.; Sato, S.; Abe, Y.; Ohno, Y. Phytophenols in whisky lower blood acetaldehyde level by depressing alcohol metabolism through inhibition of alcohol dehydrogenase 1 (class I) in mice (2008), Metab. Clin. Exp., 57, 1753-1759.
[Marino-Marmolejo 2009] Marino-Marmolejo, E.N.; De Leon-Rodriguez, A.; de la Rosa, A.P.; Santos, L. Heterologous expression and characterization of an alcohol dehydrogenase from the archeon Thermoplasma acidophilum (2009), Mol. Biotechnol., 42, 61-67.
[Kollock 2008] Kollock, R.; Frank, H.; Seidel, A.; Meinl, W.; Glatt, H. Oxidation of alcohols and reduction of aldehydes derived from methyl- and dimethylpyrenes by cDNA-expressed human alcohol dehydrogenases (2008), Toxicology, 245, 65-75.
[Kawano 2011] Kawano, S.; Yano, M.; Hasegawa, J.; Yasohara, Y. Purification and characterization of an NADH-dependent alcohol dehydrogenase from Candida maris for the synthesis of optically active 1-(pyridyl)ethanol derivatives (2011), Biosci. Biotechnol. Biochem., 75, 1055-1060.
[Cederlund 2011] Cederlund, E.; Hedlund, J.; Hjelmqvist, L.; Jonsson, A.; Shafqat, J.; Norin, A.; Keung, W.M.; Persson, B.; Joernvall, H. Characterization of new medium-chain alcohol dehydrogenases adds resolution to duplications of the class I/III and the sub-class I genes (2011), Chem. Biol. Interact., 191, 8-13.
[Ostberg 2013] Ostberg, L.J.; Stroemberg, P.; Hedberg, J.J.; Persson, B.; Hoeoeg, J.O. Analysis of mammalian alcohol dehydrogenase 5 (ADH5): Characterisation of rat ADH5 with comparisons to the corresponding human variant (2013), Chem. Biol. Interact., 202, 97-103.
[Orywal 2011] Orywal, K.; Jelski, W.; Zdrodowski, M.; Szmitkowski, M. The activity of class I, II, III and IV alcohol dehydrogenase isoenzymes and aldehyde dehydrogenase in cervical cancer (2011), Clin. Biochem., 44, 1231-1234.
[Kube 2006] Kube, J.; Brokamp, C.; Machielsen, R.; van der Oost, J.; Maerkl, H. Influence of temperature on the production of an archaeal thermoactive alcohol dehydrogenase from Pyrococcus furiosus with recombinant Escherichia coli (2006), Extremophiles, 10, 221-227.
[Wang 2011] Wang, N.; Shi, H.; Yao, Q.; Zhou, Y.; Kang, L.; Chen, H.; Chen, K. Cloning, expression and characterization of alcohol dehydrogenases in the silkworm Bombyx mori (2011), Genet. Mol. Biol., 34, 240-243.
[Giersberg 2012] Giersberg, M.; Degelmann, A.; Bode, R.; Piontek, M.; Kunze, G. Production of a thermostable alcohol dehydrogenase from Rhodococcus ruber in three different yeast species using the Xplor2 transformation/expression platform (2012), J. Ind. Microbiol. Biotechnol., 39, 1385-1396.
[Komatsu 2011] Komatsu, S.; Deschamps, T.; Thibaut, D.; Hiraga, S.; Kato, M.; Chiba, M.; Hashiguchi, A.; Tougou, M.; Shimamura, S.; Yasue, H. Characterization of a novel flooding stress-responsive alcohol dehydrogenase expressed in soybean roots (2011), Plant Mol. Biol., 77, 309-322.
[Pennacchio 2013b] Pennacchio, A.; Rossi, M.; Raia, C.A. Synthesis of cinnamyl alcohol from cinnamaldehyde with Bacillus stearothermophilus alcohol dehydrogenase as the isolated enzyme and in recombinant E. coli cells (2013), Appl. Biochem. Biotechnol., 170, 1482-1490.
[Friest 2010] Friest, J.A.; Maezato, Y.; Broussy, S.; Blum, P.; Berkowitz, D.B. Use of a robust dehydrogenase from an archael hyperthermophile in asymmetric catalysis-dynamic reductive kinetic resolution entry into (S)-profens (2010), J. Am. Chem. Soc., 132, 5930-5931.
[Alsafadi 2014] Alsafadi, D.; Paradisi, F. Covalent immobilization of alcohol dehydrogenase (ADH2) from Haloferax volcanii: how to maximize activity and optimize performance of halophilic enzymes (2014), Mol. Biotechnol., 56, 240-247.
[Blombach 2011] Blombach, B.; Riester, T.; Wieschalka, S.; Ziert, C.; Youn, J.; Wendisch, V.; Eikmanns, B. Corynebacterium glutamicum tailored for efficient isobutanol production (2011), Appl. Environ. Microbiol., 77, 3300-3310.
[Loder 2015] Loder, A.J.; Zeldes, B.M.; Garrison, G.D.; Lipscomb, G.L.; Adams, M.W.; Kelly, R.M. Alcohol selectivity in a synthetic thermophilic n-butanol pathway is driven by biocatalytic and thermostability characteristics of constituent enzymes (2015), Appl. Environ. Microbiol., 81, 7187-7200.
[Kirmair 2015] Kirmair, L.; Seiler, D.L.; Skerra, A. Stability engineering of the Geobacillus stearothermophilus alcohol dehydrogenase and application for the synthesis of a polyamide 12 precursor (2015), Appl. Microbiol. Biotechnol., 99, 10501-10513.
[De Bolle 1997] De Bolle, X.; Vinals, C.; Fastrez, J.; Feytmans, E. Bivalent cations stabilize yeast alcohol dehydrogenase I (1997), Biochem. J., 323, 409-413.
[Baek 2015] Baek, A.H.; Jeon, E.Y.; Lee, S.M.; Park, J.B. Expression levels of chaperones influence biotransformation activity of recombinant Escherichia coli expressing Micrococcus luteus alcohol dehydrogenase and Pseudomonas putida Baeyer-Villiger monooxygenase (2015), Biotechnol. Bioeng., 112, 889-895.
[Chung 2015] Chung, D.; Cha, M.; Snyder, E.; Elkins, J.; Guss, A.; Westpheling, J. Cellulosic ethanol production via consolidated bioprocessing at 75°C by engineered Caldicellulosiruptor bescii (2015), Biotechnol. Biofuels, 8, 163.
[Oh 2014] Oh, B.R.; Heo, S.Y.; Lee, S.M.; Hong, W.K.; Park, J.M.; Jung, Y.R.; Kim, D.H.; Sohn, J.H.; Seo, J.W.; Kim, C.H. Production of 2-butanol from crude glycerol by a genetically-engineered Klebsiella pneumoniae strain (2014), Biotechnol. Lett., 36, 57-62.
[Grimaldi 2016] Grimaldi, J.; Collins, C.H.; Belfort, G. Towards cell-free isobutanol production: development of a novel immobilized enzyme system (2016), Biotechnol. Prog., 32, 66-73.
[Liang 2014] Liang, J.J.; Zhang, M.L.; Ding, M.; Mai, Z.M.; Wu, S.X.; Du, Y.; Feng, J.X. Alcohol dehydrogenases from Kluyveromyces marxianus: heterologous expression in Escherichia coli and biochemical characterization (2014), BMC Biotechnol., 14, 45.
[Kannuchamy 2016] Kannuchamy, S.; Mukund, N.; Saleena, L.M. Genetic engineering of Clostridium thermocellum DSM1313 for enhanced ethanol production (2016), BMC Biotechnol., 16, 34.
[Lo 2015] Lo, J.; Zheng, T.; Hon, S.; Olson, D.G.; Lynd, L.R. The bifunctional alcohol and aldehyde dehydrogenase gene, adhE, is necessary for ethanol production in Clostridium thermocellum and Thermoanaerobacterium saccharolyticum (2015), J. Bacteriol., 197, 1386-1393.
[Kondo 2012] Kondo, T.; Tezuka, H.; Ishii, J.; Matsuda, F.; Ogino, C.; Kondo, A. Genetic engineering to enhance the Ehrlich pathway and alter carbon flux for increased isobutanol production from glucose by Saccharomyces cerevisiae (2012), J. Biotechnol., 159, 32-37.
[Akyol 2015] Akyol, I.; Ozcelik, F.G.; Karakas-Sen, A.; Ozkose, E.; Gezginc, Y.; Ekinci, M.S. Cloning and overexpression of the als, pflA, and adhB genes in Streptococcus thermophilus and their effects on metabolite formation (2015), Mol. Biotechnol., 57, 923-930.
[Xiao 2016] Xiao, S.; Xu, J.; Chen, X.; Li, X.; Zhang, Y.; Yuan, Z. 3-Methyl-1-butanol biosynthesis in an engineered Corynebacterium glutamicum (2016), Mol. Biotechnol., 58, 311-318.
[Brown 2011] Brown, S.; Guss, A.; Karpinets, T.; Parks, J.; Smolin, N.; Yang, S.; Land, M.; Klingeman, D.; Bhandiwad, A.; Rodriguez Jr., M.; Raman, B.; Shao, X.; Mielenz, J.; Smith, J.; Keller, M.; Lynd, L. Mutant alcohol dehydrogenase leads to improved ethanol tolerance in Clostridium thermocellum (2011), Proc. Natl. Acad. Sci. USA, 108, 13752-13757.
[Chung 2014] Chung, D.; Cha, M.; Guss, A.M.; Westpheling, J. Direct conversion of plant biomass to ethanol by engineered Caldicellulosiruptor bescii (2014), Proc. Natl. Acad. Sci. USA, 111, 8931-8936.
[Campbell 2013] Campbell, E.; Chuang, S.; Banta, S. Modular exchange of substrate-binding loops alters both substrate and cofactor specificity in a member of the aldo-keto reductase superfamily (2013), Protein Eng. Des. Sel., 26, 181-186.
[Hong 2015] Hong, S.H.; Ngo, H.P.; Kang, L.W.; Oh, D.K. Characterization of alcohol dehydrogenase from Kangiella koreensis and its application to production of all-trans-retinol (2015), Biotechnol. Lett., 37, 849-856.
[Chi 2016] Chi, Y.C.; Lee, S.L.; Lai, C.L.; Lee, Y.P.; Lee, S.P.; Chiang, C.P.; Yin, S.J. Ethanol oxidation and the inhibition by drugs in human liver, stomach and small intestine: Quantitative assessment with numerical organ modeling of alcohol dehydrogenase isozymes (2016), Chem. Biol. Interact., 258, 134-141.
[Kasprzak 2016] Kasprzak, J.; Rauter, M.; Riechen, J.; Worch, S.; Baronian, K.; Bode, R.; Schauer, F.; Kunze, G. Characterization of an Arxula adeninivorans alcohol dehydrogenase involved in the metabolism of ethanol and 1-butanol (2016), FEMS Yeast Res., 16, pii: fow018.
[Borzecka 2013] Borzecka, W.; Lavandera, I.; Gotor, V. Synthesis of enantiopure fluorohydrins using alcohol dehydrogenases at high substrate concentrations (2013), J. Org. Chem., 78, 7312-7317.
[Keller 2017] Keller, M.W.; Lipscomb, G.L.; Nguyen, D.M.; Crowley, A.T.; Schut, G.J.; Scott, I.; Kelly, R.M.; Adams, M.W. Ethanol production by the hyperthermophilic archaeon Pyrococcus furiosus by expression of bacterial bifunctional alcohol dehydrogenases (2017), Microb. Biotechnol., 10, 1535-1545.
[Laadan 2014] Laadan, B.; Wallace-Salinas, V.; Carlsson, A.J.; Almeida, J.R.; Radstroem, P.; Gorwa-Grauslund, M.F. Furaldehyde substrate specificity and kinetics of Saccharomyces cerevisiae alcohol dehydrogenase 1 variants (2014), Microb. Cell Fact., 13, 112.
[Atteia 2003] Atteia, A.; van Lis, R.; Mendoza-Hernández, G.; Henze, K.; Martin, W.; Riveros-Rosas, H.; González-Halphen, D. Bifunctional aldehyde/alcohol dehydrogenase (ADHE) in chlorophyte algal mitochondria (2003), Plant Mol. Biol., 53, 175-188.
[Kwak 2014] Kwak, M.K.; Ku, M.; Kang, S.O. NAD+-linked alcohol dehydrogenase 1 regulates methylglyoxal concentration in Candida albicans (2014), FEBS Lett., 588, 1144-1153 .
[Tsuji 2016b] Tsuji, K.; Yoon, K.S.; Ogo, S. Biochemical characterization of a bifunctional acetaldehyde-alcohol dehydrogenase purified from a facultative anaerobic bacterium Citrobacter sp. S-77 (2016), J. Biosci. Bioeng., 121, 253-258 .
[Abdallah 2018] Abdallah, W.; Solanki, K.; Banta, S. Insertion of a calcium-responsive beta-roll domain into a thermostable alcohol dehydrogenase enables tunable control over cofactor selectivity (2018), ACS Catal., 8, 1602-1613 .
[Campbell 2010] Campbell, E.; Wheeldon, I.; Banta, S. Broadening the cofactor specificity of a thermostable alcohol dehydrogenase using rational protein design introduces novel kinetic transient behavior (2010), Biotechnol. Bioeng., 107, 763-774 .
[Beer 2018] Beer, B.; Pick, A.; Doering, M.; Lommes, P.; Sieber, V. Substrate scope of a dehydrogenase from Sphingomonas species A1 and its potential application in the synthesis of rare sugars and sugar derivatives (2018), Microb. Biotechnol., 11, 747-758 .
[Solanki 2017] Solanki, K.; Abdallah, W.; Banta, S. Engineering the cofactor specificity of an alcohol dehydrogenase via single mutations or insertions distal to the 2'-phosphate group of NADP(H) (2017), Protein Eng. Des. Sel., 30, 373-380 .
[Zhu 2006] Zhu, D.; Malik, H.; Hua, L. Asymmetric ketone reduction by a hyperthermophilic alcohol dehydrogenase. The substrate specificity, enantioselectivity and tolerance of organic solvents (2006), Tetrahedron Asymmetry, 17, 3010-3014 .
[Enugala 2020] Enugala, T.; Morato, M.; Kamerlin, S.; Widersten, M. The role of substrate-coenzyme crosstalk in determining turnover rates in Rhodococcus ruber alcohol dehydrogenase (2020), ACS Catal., 10, 9115-9128 .
[Huang 2018] Huang, L.; Sayoga, G.; Hollmann, F.; Kara, S. Horse liver alcohol dehydrogenase-catalyzed oxidative lactamization of amino alcohols (2018), ACS Catal., 8, 8680-8684 .
[Haghighi 2020] Haghighi, O.; Moradi, M. In silico study of the structure and ligand interactions of alcohol dehydrogenase from cyanobacterium Synechocystis sp. PCC 6803 as a key enzyme for biofuel production (2020), Appl. Biochem. Biotechnol., 192, 1346-1367 .
[Kamenskikh 2018] Kamenskikh, K.; Vekshin, N. Reactions of NADH oxidation by tetrazolium and ubiquinone catalyzed by yeast alcohol dehydrogenase (2018), Appl. Biochem. Microbiol., 54, 316-319 .
[Plapp 2021] Plapp, B.; Subramanian, R. Alternative binding modes in abortive NADH-alcohol complexes of horse liver alcohol dehydrogenase (2021), Arch. Biochem. Biophys., 701, 108825 .
[Dumont 2018] Dumont, S.; Bykova, N.V.; Khaou, A.; Besserour, Y.; Dorval, M.; Rivoal, J. Arabidopsis thaliana alcohol dehydrogenase is differently affected by several redox modifications (2018), PLoS ONE, 13, e0204530 .
[Shah 2018] Shah, S.; Agera, R.; Sharma, P.; Sunder, A.; Bajwa, H.; James, H.; Gaikaiwari, R.; Wangikar, P. Development of biotransformation process for asymmetric reduction with novel anti-Prelog NADH-dependent alcohol dehydrogenases (2018), Process Biochem., 70, 71-78 .
[Van Lis 2017] Van Lis, R.; Popek, M.; Coute, Y.; Kosta, A.; Drapier, D.; Nitschke, W.; Atteia, A. Concerted up-regulation of aldehyde/alcohol dehydrogenase (ADHE) and starch in Chlamydomonas reinhardtii increases survival under dark anoxia (2017), J. Biol. Chem., 292, 2395-2410 .
[Liu 2009] Liu, X.; Dong, Y.; Zhang, J.; Zhang, A.; Wang, L.; Feng, L. Two novel metal-independent long-chain alkyl alcohol dehydrogenases from Geobacillus thermodenitrificans NG80-2 (2009), Microbiology, 155, 2078-2085 .
[Pony 2020] Pony, P.; Rapisarda, C.; Terradot, L.; Marza, E.; Fronzes, R. Filamentation of the bacterial bi-functional alcohol/aldehyde dehydrogenase AdhE is essential for substrate channeling and enzymatic regulation (2020), Nat. Commun., 11, 1426 .